A compound

[Properties]
  Formula: C27H36O
  Exact mass: 376.2766
  Mol weight: 376.57

[Reactions]
  beta-Carotene + Oxygen <=> this compound + beta-Ionone (R10559, EC 1.13.11.71)
  this compound + Oxygen <=> 13-Apo-beta-carotenone + (2E,4E,6E)-4-Methylocta-2,4,6-trienedial (R10560, EC 1.13.11.70)

This compound is all-trans-10'-Apo-beta-carotenal.
KEGG compound C20695

[Cross-references]
  PubChem: 172232415
